# LOC522449 protein (gene LOC522449, UniProt A4IFN3, BMDBP01711)

Organism: Bos taurus
Type: enzyme
General function: Involved in nucleic acid binding

## Associated metabolites
trans-Aconitic acid